Organism: Homo sapiens
Type: enzyme
General function: Involved in monooxygenase activity
Domains: p450 (PF00067)

Associated metabolites:
Androstenedione

Gene Ontology:
Component: mitochondrion; intracellular membrane-bounded organelle; membrane-bounded organelle; organelle
Function: heme binding; monooxygenase activity; iron ion binding; electron carrier activity; cation binding; metal ion binding; transition metal ion binding; catalytic activity; binding; ion binding; oxidoreductase activity
Process: metabolic process; oxidation reduction

Protein: Mutated cytochrome P-450c11 protein (UniProt Q8TDD0, HMDBP09117)